# HOXA10 (homeobox A10)

Organism: Homo sapiens
Source: OmniPath curated transcription factor targets

Targets, with the resources that list them (17):
- BHLHE22 (basic helix-loop-helix family member e22): CollecTRI, DoRothEA, TRRUST; PMID 17350963
- CDKN1C (cyclin dependent kinase inhibitor 1C): CollecTRI, DoRothEA, TRRUST; PMID 15749785
- EMX2 (empty spiracles homeobox 2): ARACNe-GTEx, CollecTRI, DoRothEA, ExTRI, GEREDB, RegNetwork, SIGNOR, TRED, TRRUST; PMID 12482956, 15126568, 15494461, 17350963, 21757506
- HOXA10 (homeobox A10): CollecTRI, DoRothEA, ExTRI, HTRI, HTRIdb; PMID 11746833, 11747087, 15236964, 16424022, 16580301, 18653720, 21471217
- ID2 (inhibitor of DNA binding 2): CollecTRI, DoRothEA, GEREDB, TRRUST; PMID 20565746
- IGFBP1 (insulin like growth factor binding protein 1): CollecTRI, DoRothEA, ExTRI, GEREDB, RegNetwork, SIGNOR, TRED, TRRUST; PMID 12493691, 15200677, 17350963, 20478621
- IL11 (interleukin 11): CollecTRI, DoRothEA, GEREDB, TRRUST; PMID 20478621
- IL15 (interleukin 15): CollecTRI, DoRothEA, GEREDB, TRRUST; PMID 20478621
- ITGB3 (integrin subunit beta 3): CollecTRI, DoRothEA, GEREDB, RegNetwork, TRED, TRRUST; PMID 11875117, 17350963, 17439948
- KLF9 (KLF transcription factor 9): CollecTRI, DoRothEA, ExTRI, TRRUST; PMID 20463357
- LYL1 (LYL1 basic helix-loop-helix family member): CollecTRI, DoRothEA, TRRUST; PMID 19608273
- MYCN (MYCN proto-oncogene, bHLH transcription factor): CollecTRI, DoRothEA, SIGNOR, TRRUST; PMID 21261500
- MYLK (myosin light chain kinase): CollecTRI, ExTRI, SIGNOR; PMID 15886193
- PHGDH (phosphoglycerate dehydrogenase): CollecTRI, DoRothEA, ExTRI, GEREDB, HOCOMOCO, SIGNOR, TRRUST; PMID 19778996
- SNAI1 (snail family transcriptional repressor 1): CollecTRI, DoRothEA, TRRUST; PMID 16424022
- TP53 (tumor protein p53): CollecTRI, DoRothEA, ExTRI, GEREDB, TRRUST; PMID 15044858, 21993662
- WT1 (WT1 transcription factor): CollecTRI, DoRothEA, TRRUST; PMID 19017365
